EC 3.4.23.29: Polyporopepsin (BRENDA)
Reaction: Milk clotting activity, broad specificity, but fails to cleave Leu15-Tyr or Tyr16-Leu of insulin B chain
Class: Hydrolases > Acting on peptide bonds (peptidases) > Aspartic endopeptidases
Synonyms: Aspartic proteinase, ILAP, Irpex lacteus aspartic protease, Irpex lacteus aspartic proteinase, Irpex lacteus carboxyl proteinase B, milk-clotting enzyme, More, Polyporus aspartic proteinase, Proteinase, Irpex lacteus aspartic

Protein:
- Irpex lacteus [Mayerhofer 2015]
- formerly Irpex lacteus; Irpex lacteus [Kobayashi 1983, Kobayashi 1989, Kobayashi 1985, Kobayashi 2004, Fujimoto 2004]
- formerly Irpex lacteus; Fr. KY 2901 and mutant enzymes U-212, 2U-148 and 3U-39 produced by irradiation with UV-light; Irpex lacteus [Kawai 1976]

Reaction and mechanism:
- Milk clotting activity, broad specificity, but fails to cleave Leu15-Tyr or Tyr16-Leu of insulin B chain (catalytic mechanism, transition state model, substrate binding structure and mechanism); Irpex lacteus [Fujimoto 2004]

Substrates and products:
- milk clotting activity; Irpex lacteus [Kobayashi 1983, Kobayashi 1985, Kawai 1976]
- the enzyme requires hydrophobic amino acids at P1 and/or P1' positions and at P3 and/or P4 positions, the enzyme shows high milk-clotting activity; Irpex lacteus [Fujimoto 2004]
- the enzyme requires hydrophobic amino acids at P3 and/or P4 positions, the enzyme shows high milk-clotting activity, no activity with trypsinogen, pig pepsin, and mucorpepsins; Irpex lacteus [Kobayashi 2004]
- Ala-Phe-Gly-Ala + H2O -> Ala-Phe + Gly-Ala; Irpex lacteus [Kobayashi 1985]
- Ala-Phe-Leu-Ala + H2O -> Ala-Phe + Leu-Ala; Irpex lacteus [Kobayashi 1985]
- alpha1-casein + H2O -> ? (cleavage of Phe23-Phe24 and Lys103-Tyr104 bonds at pH 6.0); Irpex lacteus [Kobayashi 2004]
- angiotensin I + H2O -> Asp-Arg-Val-Tyr-Ile-His-Pro + Phe-His-Leu (hydrolyzes Tyr4-Ile5 bond much more rapidly than the Val3-Tyr4 bond); Irpex lacteus [Kobayashi 1983]
- beta-casein + H2O -> ? (cleavage of Leu165-Ser166, Ala189-Phe190, and Leu192-Tyr193 bonds, no cleavage of Leu139-Leu140 and Ser142-Trp143 bonds); Irpex lacteus [Kobayashi 2004]
- casein + H2O -> ?; Irpex lacteus [Mayerhofer 2015]
- FVNQHLCGSHLVEALYLVCGERGFFYTPKA + H2O -> FVNQHLCGSHL + VEA + LYLVCGERGF + FYT + PKA (i.e. insulin B chain, cleavage site specificity at pH 3.0.the Ala14-Leu15 bond is preferred); Irpex lacteus [Kobayashi 2004]
- Gly-Phe-Leu-Ala + H2O -> Gly-Phe + Leu-Ala; Irpex lacteus [Kobayashi 1985]
- Hemoglobin + H2O -> ?; Irpex lacteus [Kobayashi 2004]
- Hemoglobin + H2O -> Proteolytically cleaved hemogobin; Irpex lacteus [Kobayashi 1983, Kobayashi 1985]
- kappa-casein + H2O -> ? (cleavage of Phe105-Met106 bond); Irpex lacteus [Kobayashi 2004]
- Oxidized B-chain of insulin + H2O -> Proteolytically cleaved insulin B-chain (peptide bonds mainly susceptible to the enzyme: Leu11-Val12, Ala14-Leu15, Phe24-Phe25, Thr27-Pro28); Irpex lacteus [Kobayashi 1983]
- Phe-Ala-Ala-Ala + H2O -> Phe-Ala + Ala-Ala; Irpex lacteus [Kobayashi 1985]
- Phe-Glu-Ala-Ala + H2O -> Phe-Glu + Ala-Ala; Irpex lacteus [Kobayashi 1985]
- Phe-Gly-Ala-Ala + H2O -> Phe-Gly + Ala-Ala; Irpex lacteus [Kobayashi 1985]
- Phe-Leu-Ala-Ala + H2O -> Phe-Leu + Ala-Ala; Irpex lacteus [Kobayashi 1985]
- Phe-Lys-Ala-Ala + H2O -> Phe-Lys + Ala-Ala; Irpex lacteus [Kobayashi 1985]
- Phe-Tyr-Ala-Ala + H2O -> Phe-Tyr + Ala-Ala; Irpex lacteus [Kobayashi 1985]

Inhibitors (-):
- not inhibited by EDTA, E-64 and phenylmethylsulfonyl fluoride; Irpex lacteus [Mayerhofer 2015]
- 1,2-epoxy-3-(4-nitrophenoxy)propane; Irpex lacteus [Kobayashi 1983]
- 1,2-epoxy-3-(4-nitrophenoxy)propane (inactivation, active site-directed inhibitor); Irpex lacteus [Kobayashi 2004]
- 1,2-epoxy-3-(4-nitrophenoxy)propane (not); Irpex lacteus [Kobayashi 1985]
- chymostatin; Irpex lacteus [Kobayashi 1985]
- Diazoacetyl-D,L-norleucine methyl ester; Irpex lacteus [Kobayashi 1983]
- Diazoacetyl-D,L-norleucine methyl ester (not); Irpex lacteus [Kobayashi 1985]
- Diazoacetyl-DL-norleucine methyl ester (inactivation, active site-directed inhibitor); Irpex lacteus [Kobayashi 2004]
- Fe3+; Irpex lacteus [Kawai 1976]
- Hg2+; Irpex lacteus [Kobayashi 1985]
- N-p-toluene sulfonyl-L-Phe chloromethyl ketone; Irpex lacteus [Kobayashi 1985]
- pepstatin; Irpex lacteus [Kobayashi 1983]
- pepstatin (binding structure); Irpex lacteus [Fujimoto 2004]
- pepstatin (not); Irpex lacteus [Kobayashi 1985]
- pepstatin A (83% inhibition at 0.001 mM); Irpex lacteus [Mayerhofer 2015]
- sodium lauryl sulfate; Irpex lacteus [Kawai 1976]

Post-translational modification:
- 2 putative N-glycosylation sites, sugar chains can be attached to Asn192 and/or Asn238; Irpex lacteus [Kobayashi 1989]
- glycoprotein (two possible N-glycosylation sites at Asn192 and Asn228, the enzyme shows affinity for concanavalin A, wheat germ agglutinin, and Ricinus communis agglutinin); Irpex lacteus [Kobayashi 2004]

Subunits:
- x * 36000, SDS-PAGE; Irpex lacteus [Kobayashi 2004]
- x * 42000, SDS-PAGE; Irpex lacteus [Mayerhofer 2015]
- monomer (1 * 39000, Polyporus tulipiferae, SDS-PAGE); Irpex lacteus [Kobayashi 1983]

Molecular weight:
- 32000 Da (Polyporus tulipiferae, 3U-39, gel filtration); Irpex lacteus [Kawai 1976]
- 33500 Da (Polyporus tulipiferae 2U-148, gel filtration); Irpex lacteus [Kawai 1976]
- 34000 Da (Polyporus tulipiferae KY 2901 and U-212, gel filtration); Irpex lacteus [Kawai 1976]
- 35000 Da (Polyporus tulipiferae, calculation from nucleotide sequence); Irpex lacteus [Kobayashi 1989]
- 36000 Da (Polyporus tulipiferae); Irpex lacteus [Kobayashi 1983]
- 36000 Da (x * 36000, SDS-PAGE); Irpex lacteus [Kobayashi 2004]
- 39000 Da (1 * 39000, Polyporus tulipiferae, SDS-PAGE); Irpex lacteus [Kobayashi 1983]

pH optimum:
- 2.5; Irpex lacteus [Kawai 1976]
- 2.8 (hemoglobin); Irpex lacteus [Kobayashi 1985]
- 2.8-2.9 (substrates casein and hemoglobin); Irpex lacteus [Kobayashi 2004]
- 3; Irpex lacteus [Mayerhofer 2015]
- 3 (hemoglobin); Irpex lacteus [Kobayashi 1983]
- 4 (Phe-Leu-Ala-Ala); Irpex lacteus [Kobayashi 1985]

pI:
- 5.3; Irpex lacteus [Kobayashi 2004]

pH stability:
- 3-6 (stable); Irpex lacteus [Kawai 1976]
- 4.6 (15 min, complete inactivation at 45°C, stable at 30°C); Irpex lacteus [Kobayashi 1985]

Thermal stability:
- the enzyme is the least heat-stable among the milk-clotting enzymes; Irpex lacteus [Kobayashi 2004]
- 30 °C (pH 4.6, 15 min, stable); Irpex lacteus [Kobayashi 1985]
- 45 °C (pH 4.6, 15 min, complete inactivation); Irpex lacteus [Kobayashi 1985]
- 50 °C (pH 4.5, 15 min, stable up to); Irpex lacteus [Kawai 1976]
- 60 °C (pH 4.5, 15 min, complete inactivation); Irpex lacteus [Kawai 1976]

Crystal structure:
- crystallization by hanging drop method with ammonium sulfate as precipitant, X-ray diffraction structure determination and analysis at 1.9 A resolution; Irpex lacteus [Kobayashi 2004]
- enzyme from Fr. KY 2901 and mutant enzymes produced by irradiation with UV-light; Irpex lacteus [Kawai 1976]
- purified enzyme in complex with inhibitor pepstatin, hanging drop vapour diffusion method, 0.005 ml of 10 mg/ml protein is mixed with 0.005 ml of reservoir solution containing 50% ammonium sulfate in 10 mM sodium citrate-sulfate buffer, pH 5.4, 20°C, X-ray diffraction structure determination and analysis at 1.3 A resolution, structure modeling; Irpex lacteus [Fujimoto 2004]

Cloning:
- DNA and amino acid sequence determination and analysis; Irpex lacteus [Kobayashi 2004]

Purification:
- native enzyme by dehydroacetylpepstatin affinity chromatography; Irpex lacteus [Kobayashi 2004]

Names used:
- the enzyme belongs to the A1 peptidase family; Irpex lacteus [Kobayashi 2004]
- Acid protease; Irpex lacteus [Mayerhofer 2015]
- aspartic protease; Irpex lacteus [Mayerhofer 2015]
- ILAP; Irpex lacteus [Fujimoto 2004, Mayerhofer 2015]
- Irpex lacteus aspartic protease; Irpex lacteus [Fujimoto 2004]
- Irpex lacteus aspartic proteinase; Irpex lacteus [Kobayashi 1989]
- Irpex lacteus carboxyl proteinase B; Irpex lacteus [Kobayashi 1983]
- milk-clotting enzyme; Irpex lacteus [Kobayashi 2004, Fujimoto 2004]

References:
[Kobayashi 1983] Kobayashi, H.; Kusakabe, I.; Murakami, K. Substrate specificity of a carboxyl proteinase from Irpex lacteus (1983), Agric. Biol. Chem., 47, 1921-1923.
[Kobayashi 1989] Kobayashi, H.; Sekibata, S.; Shibuya, H.; Yoshida, S.; Kusakabe, I.; Murakami, K. Cloning and sequence analysis of cDNA for Irpex lacteus aspartic proteinase (1989), Agric. Biol. Chem., 53, 1927-1933.
[Kobayashi 1985] Kobayashi, H.; Kusakabe, I.; Murakami, K. Purification and characterization of a pepstatin-insensitive carboxyl proteinase from Polyporus tulipiferae (Irpex lacteus) (1985), Agric. Biol. Chem., 49, 2393-2397.
[Kawai 1976] Kawai, M.; Terada, O. Studies on the milk-clotting enzymes produced by basidiomycetes. Part IV. Comparisons of some properties of crystalline acid proteinases produced by the parent and mutant strains of Irpex lacteus Fr (1976), Agric. Biol. Chem., 40, 1463-1469.
[Kobayashi 2004] Kobayashi, H. Polyporopepsin (2004), Handbook of Proteolytic Enzymes (Barrett, J. ; Rawlings, N. D. ; Woessner, J. F. , eds. ), 1, 113-115.
[Fujimoto 2004] Fujimoto, Z.; Fujii, Y.; Kaneko, S.; Kobayashi, H.; Mizuno, H. Crystal structure of aspartic proteinase from Irpex lacteus in complex with inhibitor pepstatin (2004), J. Mol. Biol., 341, 1227-1235.
[Mayerhofer 2015] Mayerhofer, M.; Fraser, E.; Kernaghan, G. Acid protease production in fungal root endophytes (2015), Mycologia, 107, 1-11 .